A drug

[Properties]
  Formula: C191H312N60O49S
  Exact mass: 4262.3487
  Mol weight: 4264.96
  Type: Peptide
  Sequence: AVAEIQLMHQ RAKWIQDARR RAFLHKLIAE IHTAEI

[Efficacy]
  Parathyroid hormone receptor agonist

[Targets]
  PTH1R

[Pathways of the targets]
  Neuroactive ligand-receptor interaction (hsa04080)
  Parathyroid hormone synthesis, secretion and action (hsa04928)
  Endocrine and other factor-regulated calcium reabsorption (hsa04961)

[Class]
  Hormonal agent
  DG01661  Parathyroid hormone and parathyroid hormone-related protein analog

Name of this drug: Eneboparatide (USAN/INN)
KEGG drug D12805

[Classification]
  Drug groups > Hormonal agent > DG01661  Parathyroid hormone and parathyroid hormone-related protein analog
  Target-based classification of drugs > G Protein-coupled receptors > Secretin receptor family > Parathyroid hormone > PTH1R

[Comment]
  Treatment of Hypoparathyroidism

[Cross-references]
  CAS: 1349298-00-5
  PubChem: 497621218
